One subsystem of yeast-GEM, a genome-scale metabolic model of Saccharomyces cerevisiae S288C, version 9.1.1: 4 reactions and 3 genes.

1. 2-methylcitrate synthase, EC 2.3.3.1
   H2O + oxaloacetate + propionyl-CoA → 2-methylcitrate + CoA + H+  (mitochondrion)
   Genes: CIT3 [YPR001W]
   Evidence: PMID 16332871

2. aconitase, EC 4.2.1.79
   2-methylcitrate ⇌ (2S,3R)-3-hydroxybutane-1,2,3-tricarboxylic acid  (mitochondrion)
   Genes: PDH1 [YPR002W]
   Evidence: PMID 16332871

3. methylisocitrate lyase, EC 4.1.3.30
   (2S,3R)-3-hydroxybutane-1,2,3-tricarboxylic acid → pyruvate + succinate  (mitochondrion)
   Genes: ICL2 [YPR006C]
   Evidence: PMID 16332871

4. methylglyoxal synthase
   dihydroxyacetone phosphate → methylglyoxal + phosphate  (cytoplasm)

Genes: CIT3, PDH1, ICL2

Subsystem: Propanoate metabolism